Reaction: UDP + Lc4Cer = (Gal)1 (Glc)1 (GlcNAc)1 (Cer)1 + UDP-alpha-D-galactose
Not balanced or not checked.

The same reaction in each source database:
- BiGG: H+ + Lc4Cer + UDP C9H11N2O12P2 = UDPgalactose + (Gal)1 (Glc)1 (GlcNAc)1 (Cer)1
- BiGG: H+ + UDP C9H11N2O12P2 + Lc4Cer = UDPgalactose + (Gal)1 (Glc)1 (GlcNAc)1 (Cer)1

Names: Beta galactosyltransferase; Glucosaminylgalactosylglucosylceramide Beta-Galactosyltransferase

Source identifiers: BiGG B3GALTg, BiGG HMR_0860
MetaNetX MNXR190178
